# GRM3-GRM4 complex

Organism: Homo sapiens
Source: CORUM
Cell line: COS-7 cells
Purification: fluorescent resonance energy transfer
Reference: PMID 20826542

Subunits (2):
- GRM3 (glutamate metabotropic receptor 3): Metabotropic glutamate receptor 3; 1 copies
- GRM4 (glutamate metabotropic receptor 4): Metabotropic glutamate receptor 4; 1 copies

Synonyms: mGluR3-mGluR4 complex
Functions: G protein-coupled receptor signaling pathway; G protein-coupled glutamate receptor signaling pathway; glutamate receptor activity
